A drug

Properties:
- Component: Olanzapine, Samidorphan l-malate

Efficacy:
- Antipsychotic

Diseases:
- Schizophrenia
- Bipolar I disorder

This drug is Olanzapine and samidorphan.
KEGG drug D12117
Also called: Lybalvi (TN)

Classification:
- Anatomical Therapeutic Chemical (ATC) classification > N NERVOUS SYSTEM > N05 PSYCHOLEPTICS > N05A ANTIPSYCHOTICS > N05AH Diazepines, oxazepines, thiazepines and oxepines > N05AH53 Olanzapine and samidorphan
- USP drug classification > Antipsychotics > 2nd Generation/Atypical > Olanzapine/ Samidorphan
- USP drug classification > Bipolar Agents > Bipolar Agents, Other > Olanzapine/ Samidorphan
- New drug approvals in the USA [br08319.html] > New molecular entities and new therapeutic biological products

Comment:
- ATC code: N05AH53
- Product: D12117<US>

Cross-references:
- PubChem: 497620530
